serine protease 48
KEGG ortholog K27623
Symbol: PRSS48
EC: 3.4.21.-

Functional classification
KEGG Orthology (KO) > Brite Hierarchies > Protein families: metabolism > Peptidases and inhibitors
Peptidases and inhibitors > Serine peptidases > Family S1: chymotrypsin family

Genes in model organisms
Homo sapiens (human): PRSS48
Mus musculus (house mouse): Prss48
Rattus norvegicus (rat): Prss48

References
Puente XS et al. Human and mouse proteases: a comparative genomic approach. Nat Rev Genet 4:544-58 (2003) PMID:12838346
